Organism: Haemophilus influenzae (strain ATCC 51907 / DSM 11121 / KW20 / Rd)

Member: GTP 3',8-cyclase, gene moaA (HI_1676), UniProt P45311, EC 4.1.99.22
  GTP + AH2 + S-adenosyl-L-methionine = (8S)-3',8-cyclo-7,8-dihydroguanosine 5'-triphosphate + 5'-deoxyadenosine + L-methionine + A + H(+) [RHEA:49576]
  Cofactors: [4Fe-4S] cluster
  Function: Catalyzes the cyclization of GTP to (8S)-3',8-cyclo-7,8-dihydroguanosine 5'-triphosphate.
  Evidence for the pathway: by sequence model
Member: Cyclic pyranopterin monophosphate synthase, gene moaC (HI_1675), UniProt P45310, EC 4.6.1.17
  (8S)-3',8-cyclo-7,8-dihydroguanosine 5'-triphosphate = cyclic pyranopterin phosphate + diphosphate [RHEA:49580]
  Function: Catalyzes the conversion of (8S)-3',8-cyclo-7,8-dihydroguanosine 5'-triphosphate to cyclic pyranopterin monophosphate (cPMP).
  Evidence for the pathway: by sequence model
Member: Molybdopterin synthase sulfur carrier subunit, gene moaD (HI_1674), UniProt P45309
  Function: Involved in sulfur transfer in the conversion of molybdopterin precursor Z to molybdopterin.
Member: Molybdopterin synthase catalytic subunit, gene moaE (HI_1673), UniProt P45308, EC 2.8.1.12
  2 [molybdopterin-synthase sulfur-carrier protein]-C-terminal-Gly-aminoethanethioate + cyclic pyranopterin phosphate + H2O = molybdopterin + 2 [molybdopterin-synthase sulfur-carrier protein]-C-terminal Gly-Gly + 2 H(+) [RHEA:26333]
Member: Molybdopterin molybdenumtransferase, gene moeA (HI_1448), UniProt P45210, EC 2.10.1.1
  adenylyl-molybdopterin + molybdate = Mo-molybdopterin + AMP + H(+) [RHEA:35047]
  Cofactors: Mg(2+)
  Function: Catalyzes the insertion of molybdate into adenylated molybdopterin with the concomitant release of AMP.
Member: Molybdopterin-synthase adenylyltransferase, gene moeB (HI_1449), UniProt P45211, EC 2.7.7.80
  [molybdopterin-synthase sulfur-carrier protein]-C-terminal Gly-Gly + ATP + H(+) = [molybdopterin-synthase sulfur-carrier protein]-C-terminal Gly-Gly-AMP + diphosphate [RHEA:43616]
Member: Molybdopterin adenylyltransferase, gene mog (HI_0336), UniProt P44645, EC 2.7.7.75
  molybdopterin + ATP + H(+) = adenylyl-molybdopterin + diphosphate [RHEA:31331]
  Function: Catalyzes the adenylation of molybdopterin as part of the biosynthesis of the molybdenum-cofactor.

Pathway: molybdopterin biosynthesis (cofactor biosynthesis) in Haemophilus influenzae (strain ATCC 51907 / DSM 11121 / KW20 / Rd).
